Kinetic measurements of one enzymatic reaction
Pseudomonas fluorescens: 4-hydroxyacetophenone monooxygenase (EC 1.14.13.84).
  forward direction; rate law Michaelis-Menten; recombinant; pH 7.5, 30 °C; kcat/Km(Propiophenone) 2.1e+04 M^-1 s^-1, concentration(Propiophenone) 0 to 0.0053 M, concentration(NADPH) 0.00025 M, kcat 11 ± 0.2 s^-1, Km(Propiophenone) 0.00053 ± 0.0001 M

Reaction: H+ + NADPH + O2 + Propiophenone <-> H2O + NADP+ + Phenyl propionate (SABIO-RK)
MetaNetX Reaction: MNXR131157